Reaction catalysed:
- 3-[(4R)-4-hydroxycyclohexa-1,5-dien-1-yl]-2-oxopropanoate = 3-[(1E,4R)-4-hydroxycyclohex-2-en-1-ylidene]pyruvate
Rhea reactions: 3-[(4R)-4-hydroxycyclohexa-1,5-dien-1-yl]-2-oxopropanoate = 3-[(1E,4R)-4-hydroxycyclohex-2-en-1-ylidene]pyruvate (RHEA:33819)
Cofactors recorded on its proteins: Fe(2+) (3), Co(2+) (3)
Pathways recorded on its proteins:
- Antibiotic biosynthesis; bacilysin biosynthesis (3)

Swiss-Prot proteins (3 in 3 organisms):
- Bacillus amyloliquefaciens (Bacillus velezensis): bacB (Q8KWT0)
- Bacillus subtilis: bacB (Q8KWT5)
- Bacillus subtilis (strain 168): bacB (P39639)

This is EC 5.3.3.19, 3-[(4R)-4-hydroxycyclohexa-1,5-dien-1-yl]-2-oxopropanoate isomerase.
Class: Isomerases (EC 5.-.-.-) > Intramolecular oxidoreductases (EC 5.3.-.-) > Transposing C=C bonds (EC 5.3.3.-)
Comments:
- The enzyme, characterized from the bacterium Bacillus subtilis, is involved in the biosynthesis of the nonribosomally synthesized dipeptide antibiotic bacilysin, composed of L-alanine and L-anticapsin.
- The enzyme can interconvert the (E) isomer formed in the reaction into the (Z) isomer, although this isomerization is not part of the pathway leading to bacilysin.
